A biochemical reaction

Equation:
N,N-Dimethylaniline N-oxide <=> N-Methylaniline + Formaldehyde

Compounds:
- Formaldehyde (C00067, CH2O)
- N,N-Dimethylaniline N-oxide (C01183, C8H11NO)
- N-Methylaniline (C02299, C7H9N)

Substrate-product pairs:
- Formaldehyde / N,N-Dimethylaniline N-oxide (RC00733)
- N,N-Dimethylaniline N-oxide / N-Methylaniline (RC00908)

The reaction described above: N,N-dimethylaniline-N-oxide formaldehyde-lyase
KEGG reaction R03345

Enzymes:
- dimethylaniline-N-oxide aldolase (EC 4.1.2.24)

Cross-references:
- RHEA: 19324
